L-histidine degradation I (MetaCyc pathway)

4 reactions in ModelSEED biochemistry, ordered through shared intermediates.

1. L-Histidine <=> NH3 + Urocanate
  L-histidine ammonia-lyase (urocanate-forming), rxn00867; EC 4.3.1.3; dG'0 1.7 +/- 1.4 kcal/mol (openTECR)
2. 4-Imidazolone-5-propanoate <=> H2O + Urocanate
  4,5-Dihydro-4-oxo-5-imidazolepropanoate hydro-lyase, rxn02085; EC 4.2.1.49; dG'0 2.4 +/- 0.3 kcal/mol (openTECR)
3. L-Glutamate + Formamide => H2O + N-Formimino-L-glutamate
  N-Formimino-L-glutamate formiminohydrolase, rxn01639; EC 3.5.3.8
4. H2O + 4-Imidazolone-5-propanoate => N-Formimino-L-glutamate
  4-imidazolone-5-propanoate amidohydrolase, rxn01642; EC 3.5.2.7

Classes: L-histidine Degradation; Proteinogenic Amino Acid Degradation; Amino Acid Degradation; Degradation/Utilization/Assimilation